MNXR169042: reaction in the MetaNetX namespace

Reaction: reduced [NADPH--hemoprotein reductase] + estrone + O2 = oxidized [NADPH--hemoprotein reductase] + 6beta-hydroxyestrone + H2O
Not balanced or not checked.
Compounds:
- reduced [NADPH--hemoprotein reductase] (MNXM1090405; rheaG:11964)
- estrone (MNXM734122; chebi:17263), C18H22O2, charge 0, SMILES C[C@]12CC[C@@H]3C4=C(C=C(O)C=C4)CC[C@H]3[C@@H]1CCC2=O
- O2 (MNXM735438; chebi:15379), O2, charge 0, SMILES O=O
- oxidized [NADPH--hemoprotein reductase] (MNXM1090406; rheaG:11965)
- 6beta-hydroxyestrone (MNXM151519; chebi:87626), C18H22O3, charge 0, SMILES C[C@]12CC[C@@H]3C4=C(C=C(O)C=C4)[C@H](O)C[C@H]3[C@@H]1CCC2=O
- H2O (WATER; mnx:WATER), H2O, charge 0, SMILES [H]O[H]

The same reaction in each source database:
- Rhea 47340: estrone + reduced [NADPH--hemoprotein reductase] + O2 = 6beta-hydroxyestrone + oxidized [NADPH--hemoprotein reductase] + H2O + H(+)
